Trehalose biosynthesis in Mycolicibacterium gilvum (strain PYR-GCK) (Mycobacterium gilvum (strain PYR-GCK))

Class: Glycan biosynthesis

Member: Trehalose-6-phosphate synthase, gene otsA (Mflv_1566), UniProt A4T7Q6, EC 2.4.1.15, 2.4.1.347
  ADP-alpha-D-glucose + D-glucose 6-phosphate = alpha,alpha-trehalose 6-phosphate + ADP + H(+) [RHEA:53880]
  CDP-alpha-D-glucose + D-glucose 6-phosphate = alpha,alpha-trehalose 6-phosphate + CDP + H(+) [RHEA:53884]
  GDP-alpha-D-glucose + D-glucose 6-phosphate = alpha,alpha-trehalose 6-phosphate + GDP + H(+) [RHEA:14605]
  TDP-alpha-D-glucose + D-glucose 6-phosphate = 5-methyl-UDP + alpha,alpha-trehalose 6-phosphate + H(+) [RHEA:53888]
  D-glucose 6-phosphate + UDP-alpha-D-glucose = alpha,alpha-trehalose 6-phosphate + UDP + H(+) [RHEA:18889]
  Function: Probably involved in the osmoprotection via the biosynthesis of trehalose and in the production of glycogen and alpha-glucan via the TreS-Pep2 branch involved in the biosynthesis of maltose-1-phosphate (M1P). Catalyzes the transfer of glucose from UDP-glucose (UDP-Glc) to D-glucose 6-phosphate (Glc-6-P) to form trehalose-6-phosphate. Probably also able to use ADP-Glc, CDP-Glc, GDP-Glc and TDP-Glc as glucosyl donors.
  Evidence for the pathway: by similarity
